fructose metabolism

Organism: Pseudomonas aeruginosa PAO1
Source: PAMDB

Proteins
Enolase (eno, PA3635); Phosphoenolpyruvate synthase (ppsA, PA1770); Phosphoglycerate kinase (pgk, PA0552); Triosephosphate isomerase (tpiA, PA4748)

Metabolites
Adenosine diphosphate; Coenzyme A; Phosphate; Dihydroxyacetone phosphate; NADH; Carbon dioxide; Water; Pyruvic acid; Phosphoenolpyruvic acid; 2-Phospho-D-glyceric acid; Adenosine monophosphate; Hydrogen Ion; Adenosine triphosphate; 3-Phosphoglyceric acid; NAD; Fructose 1,6-bisphosphate; D-Glyceraldehyde 3-phosphate; Acetyl-CoA; Glyceric acid 1,3-biphosphate